A logical model

ts are exactly {IL27_e, IL6_e, STAT3}; level 1 if active inputs are exactly {IL27_e, IL6_e, IL21}; level 1 if active inputs are exactly {IL27_e, IL6_e, IL21, STAT3}; level 1 if active inputs are exactly {IL27_e, IL6_e, IL23}; level 1 if active inputs are exactly {IL27_e, IL6_e, IL23, STAT3}; level 1 if active inputs are exactly {IL27_e, IL6_e, IL23, IL21}; level 1 if active inputs are exactly {IL27_e, IL6_e, IL23, IL21, STAT3}; level 1 if active inputs are exactly {IL27_e, RORGT, IL6_e}; level 1 if active inputs are exactly {IL27_e, RORGT, IL6_e, STAT3}; level 1 if active inputs are exactly {IL27_e, RORGT, IL6_e, IL21}; level 1 if active inputs are exactly {IL27_e, RORGT, IL6_e, IL21, STAT3}; level 1 if active inputs are exactly {IL27_e, RORGT, IL6_e, IL23}; level 1 if active inputs are exactly {IL27_e, RORGT, IL6_e, IL23, STAT3}; level 1 if active inputs are exactly {IL27_e, RORGT, IL6_e, IL23, IL21}; level 1 if active inputs are exactly {IL27_e, RORGT, IL6_e, IL23, IL21, STAT3}; level 1 if active inputs are exactly {IL27_e, IL10_e, IL6_e}; level 1 if active inputs are exactly {IL27_e, IL10_e, IL6_e, STAT3}; level 1 if active inputs are exactly {IL27_e, IL10_e, IL6_e, IL21}; level 1 if active inputs are exactly {IL27_e, IL10_e, IL6_e, IL21, STAT3}; level 1 if active inputs are exactly {IL27_e, IL10_e, IL6_e, IL23}; level 1 if active inputs are exactly {IL27_e, IL10_e, IL6_e, IL23, STAT3}; level 1 if active inputs are exactly {IL27_e, IL10_e, IL6_e, IL23, IL21}; level 1 if active inputs are exactly {IL27_e, IL10_e, IL6_e, IL23, IL21, STAT3}; level 1 if active inputs are exactly {IL27_e, IL10_e, RORGT, IL6_e}; level 1 if active inputs are exactly {IL27_e, IL10_e, RORGT, IL6_e, STAT3}; level 1 if active inputs are exactly {IL27_e, IL10_e, RORGT, IL6_e, IL21}; level 1 if active inputs are exactly {IL27_e, IL10_e, RORGT, IL6_e, IL21, STAT3}; level 1 if active inputs are exactly {IL27_e, IL10_e, RORGT, IL6_e, IL23}; level 1 if active inputs are exactly {IL27_e, IL10_e, RORGT, IL6_e, IL23, STAT3}; level 1 if active inputs are exactly {IL27_e, IL10_e, RORGT, IL6_e, IL23, IL21}; level 1 if active inputs are exactly {IL27_e, IL10_e, RORGT, IL6_e, IL23, IL21, STAT3}; level 1 if active inputs are exactly {IL27_e, IL10, IL6_e}; level 1 if active inputs are exactly {IL27_e, IL10, IL6_e, STAT3}; level 1 if active inputs are exactly {IL27_e, IL10, IL6_e, IL21}; level 1 if active inputs are exactly {IL27_e, IL10, IL6_e, IL21, STAT3}; level 1 if active inputs are exactly {IL27_e, IL10, IL6_e, IL23}; level 1 if active inputs are exactly {IL27_e, IL10, IL6_e, IL23, STAT3}; level 1 if active inputs are exactly {IL27_e, IL10, IL6_e, IL23, IL21}; level 1 if active inputs are exactly {IL27_e, IL10, IL6_e, IL23, IL21, STAT3}; level 1 if active inputs are exactly {IL27_e, IL10, RORGT, IL6_e}; level 1 if active inputs are exactly {IL27_e, IL10, RORGT, IL6_e, STAT3}; level 1 if active inputs are exactly {IL27_e, IL10, RORGT, IL6_e, IL21}; level 1 if active inputs are exactly {IL27_e, IL10, RORGT, IL6_e, IL21, STAT3}; level 1 if active inputs are exactly {IL27_e, IL10, RORGT, IL6_e, IL23}; level 1 if active inputs are exactly {IL27_e, IL10, RORGT, IL6_e, IL23, STAT3}; level 1 if active inputs are exactly {IL27_e, IL10, RORGT, IL6_e, IL23, IL21}; level 1 if active inputs are exactly {IL27_e, IL10, RORGT, IL6_e, IL23, IL21, STAT3}; level 1 if active inputs are exactly {IL27_e, IL10, IL10_e, IL6_e}; level 1 if active inputs are exactly {IL27_e, IL10, IL10_e, IL6_e, STAT3}; level 1 if active inputs are exactly {IL27_e, IL10, IL10_e, IL6_e, IL21}; level 1 if active inputs are exactly {IL27_e, IL10, IL10_e, IL6_e, IL21, STAT3}; level 1 if active inputs are exactly {IL27_e, IL10, IL10_e, IL6_e, IL23}; level 1 if active inputs are exactly {IL27_e, IL10, IL10_e, IL6_e, IL23, STAT3}; level 1 if active inputs are exactly {IL27_e, IL10, IL10_e, IL6_e, IL23, IL21}; level 1 if active inputs are exactly {IL27_e, IL10, IL10_e, IL6_e, IL23, IL21, STAT3}; level 1 if active inputs are exactly {IL27_e, IL10, IL10_e, RORGT, IL6_e}; level 1 if active inputs are exactly {IL27_e, IL10, IL10_e, RORGT, IL6_e, STAT3}; level 1 if active inputs are exactly {IL27_e, IL10, IL10_e, RORGT, IL6_e, IL21}; level 1 if active inputs are exactly {IL27_e, IL10, IL10_e, RORGT, IL6_e, IL21, STAT3}; level 1 if active inputs are exactly {IL27_e, IL10, IL10_e, RORGT, IL6_e, IL23}; level 1 if active inputs are exactly {IL27_e, IL10, IL10_e, RORGT, IL6_e, IL23, STAT3}; level 1 if active inputs are exactly {IL27_e, IL10, IL10_e, RORGT, IL6_e, IL23, IL21}; level 1 if active inputs are exactly {IL27_e, IL10, IL10_e, RORGT, IL6_e, IL23, IL21, STAT3}; level 1 if active inputs are exactly {IL21_e, IL6_e}; level 1 if active inputs are exactly {IL21_e, IL6_e, STAT3}; level 1 if active inputs are exactly {IL21_e, IL6_e, IL21}; level 1 if active inputs are exactly {IL21_e, IL6_e, IL21, STAT3}; level 1 if active inputs are exactly {IL21_e, IL6_e, IL23}; level 1 if active inputs are exactly {IL21_e, IL6_e, IL23, STAT3}; level 1 if active inputs are exactly {IL21_e, IL6_e, IL23, IL21}; level 1 if active inputs are exactly {IL21_e, IL6_e, IL23, IL21, STAT3}; level 1 if active inputs are exactly {IL21_e, RORGT, IL6_e}; level 1 if active inputs are exactly {IL21_e, RORGT, IL6_e, STAT3}; level 1 if active inputs are exactly {IL21_e, RORGT, IL6_e, IL21}; level 1 if active inputs are exactly {IL21_e, RORGT, IL6_e, IL21, STAT3}; level 1 if active inputs are exactly {IL21_e, RORGT, IL6_e, IL23}; level 1 if active inputs are exactly {IL21_e, RORGT, IL6_e, IL23, STAT3}; level 1 if active inputs are exactly {IL21_e, RORGT, IL6_e, IL23, IL21}; level 1 if active inputs are exactly {IL21_e, RORGT, IL6_e, IL23, IL21, STAT3}; level 1 if active inputs are exactly {IL21_e, IL10_e, IL6_e}; level 1 if active inputs are exactly {IL21_e, IL10_e, IL6_e, STAT3}; level 1 if active inputs are exactly {IL21_e, IL10_e, IL6_e, IL21}; level 1 if active inputs are exactly {IL21_e, IL10_e, IL6_e, IL21, STAT3}; level 1 if active inputs are exactly {IL21_e, IL10_e, IL6_e, IL23}; level 1 if active inputs are exactly {IL21_e, IL10_e, IL6_e, IL23, STAT3}; level 1 if active inputs are exactly {IL21_e, IL10_e, IL6_e, IL23, IL21}; level 1 if active inputs are exactly {IL21_e, IL10_e, IL6_e, IL23, IL21, STAT3}; level 1 if active inputs are exactly {IL21_e, IL10_e, RORGT, IL6_e}; level 1 if active inputs are exactly {IL21_e, IL10_e, RORGT, IL6_e, STAT3}; level 1 if active inputs are exactly {IL21_e, IL10_e, RORGT, IL6_e, IL21}; level 1 if active inputs are exactly {IL21_e, IL10_e, RORGT, IL6_e, IL21, STAT3}; level 1 if active inputs are exactly {IL21_e, IL10_e, RORGT, IL6_e, IL23}; level 1 if active inputs are exactly {IL21_e, IL10_e, RORGT, IL6_e, IL23, STAT3}; level 1 if active inputs are exactly {IL21_e, IL10_e, RORGT, IL6_e, IL23, IL21}; level 1 if active inputs are exactly {IL21_e, IL10_e, RORGT, IL6_e, IL23, IL21, STAT3}; level 1 if active inputs are exactly {IL21_e, IL10, IL6_e}; level 1 if active inputs are exactly {IL21_e, IL10, IL6_e, STAT3}; level 1 if active inputs are exactly {IL21_e, IL10, IL6_e, IL21}; level 1 if active inputs are exactly {IL21_e, IL10, IL6_e, IL21, STAT3}; level 1 if active inputs are exactly {IL21_e, IL10, IL6_e, IL23}; level 1 if active inputs are exactly {IL21_e, IL10, IL6_e, IL23, STAT3}; level 1 if active inputs are exactly {IL21_e, IL10, IL6_e, IL23, IL21}; level 1 if active inputs are exactly {IL21_e, IL10, IL6_e, IL23, IL21, STAT3}; level 1 if active inputs are exactly {IL21_e, IL10, RORGT, IL6_e}; level 1 if active inputs are exactly {IL21_e, IL10, RORGT, IL6_e, STAT3}; level 1 if active inputs are exactly {IL21_e, IL10, RORGT, IL6_e, IL21}; level 1 if active inputs are exactly {IL21_e, IL10, RORGT, IL6_e, IL21, STAT3}; level 1 if active inputs are exactly {IL21_e, IL10, RORGT, IL6_e, IL23}; level 1 if active inputs are exactly {IL21_e, IL10, RORGT, IL6_e, IL23, STAT3}; level 1 if active inputs are exactly {IL21_e, IL10, RORGT, IL6_e, IL23, IL21}; level 1 if active inputs are exactly {IL21_e, IL10, RORGT, IL6_e, IL23, IL21, STAT3}; level 1 if active inputs are exactly {IL21_e, IL10, IL10_e, IL6_e}; level 1 if active inputs are exactly {IL21_e, IL10, IL10_e, IL6_e, STAT3}; level 1 if active inputs are exactly {IL21_e, IL10, IL10_e, IL6_e, IL21}; level 1 if active inputs are exactly {IL21_e, IL10, IL10_e, IL6_e, IL21, STAT3}; level 1 if active inputs are exactly {IL21_e, IL10, IL10_e, IL6_e, IL23}; level 1 if active inputs are exactly {IL21_e, IL10, IL10_e, IL6_e, IL23, STAT3}; level 1 if active inputs are exactly {IL21_e, IL10, IL10_e, IL6_e, IL23, IL21}; level 1 if active inputs are exactly {IL21_e, IL10, IL10_e, IL6_e, IL23, IL21, STAT3}; level 1 if active inputs are exactly {IL21_e, IL10, IL10_e, RORGT, IL6_e}; level 1 if active inputs are exactly {IL21_e, IL10, IL10_e, RORGT, IL6_e, STAT3}; level 1 if active inputs are exactly {IL21_e, IL10, IL10_e, RORGT, IL6_e, IL21}; level 1 if active inputs are exactly {IL21_e, IL10, IL10_e, RORGT, IL6_e, IL21, STAT3}; level 1 if active inputs are exactly {IL21_e, IL10, IL10_e, RORGT, IL6_e, IL23}; level 1 if active inputs are exactly {IL21_e, IL10, IL10_e, RORGT, IL6_e, IL23, STAT3}; level 1 if active inputs are exactly {IL21_e, IL10, IL10_e, RORGT, IL6_e, IL23, IL21}; level 1 if active inputs are exactly {IL21_e, IL10, IL10_e, RORGT, IL6_e, IL23, IL21, STAT3}; level 1 if active inputs are exactly {IL21_e, IL27_e, IL6_e}; level 1 if active inputs are exactly {IL21_e, IL27_e, IL6_e, STAT3}; level 1 if active inputs are exactly {IL21_e, IL27_e, IL6_e, IL21}; level 1 if active inputs are exactly {IL21_e, IL27_e, IL6_e, IL21, STAT3}; level 1 if active inputs are exactly {IL21_e, IL27_e, IL6_e, IL23}; level 1 if active inputs are exactly {IL21_e, IL27_e, IL6_e, IL23, STAT3}; level 1 if active inputs are exactly {IL21_e, IL27_e, IL6_e, IL23, IL21}; level 1 if active inputs are exactly {IL21_e, IL27_e, IL6_e, IL23, IL21, STAT3}; level 1 if active inputs are exactly {IL21_e, IL27_e, RORGT, IL6_e}; level 1 if active inputs are exactly {IL21_e, IL27_e, RORGT, IL6_e, STAT3}; level 1 if active inputs are exactly {IL21_e, IL27_e, RORGT, IL6_e, IL21}; level 1 if active inputs are exactly {IL21_e, IL27_e, RORGT, IL6_e, IL21, STAT3}; level 1 if active inputs are exactly {IL21_e, IL27_e, RORGT, IL6_e, IL23}; level 1 if active inputs are exactly {IL21_e, IL27_e, RORGT, IL6_e, IL23, STAT3}; level 1 if active inputs are exactly {IL21_e, IL27_e, RORGT, IL6_e, IL23, IL21}; level 1 if active inputs are exactly {IL21_e, IL27_e, RORGT, IL6_e, IL23, IL21, STAT3}; level 1 if active inputs are exactly {IL21_e, IL27_e, IL10_e, IL6_e}; level 1 if active inputs are exactly {IL21_e, IL27_e, IL10_e, IL6_e, STAT3}; level 1 if active inputs are exactly {IL21_e, IL27_e, IL10_e, IL6_e, IL21}; level 1 if active inputs are exactly {IL21_e, IL27_e, IL10_e, IL6_e, IL21, STAT3}; level 1 if active inputs are exactly {IL21_e, IL27_e, IL10_e, IL6_e, IL23}; level 1 if active inputs are exactly {IL21_e, IL27_e, IL10_e, IL6_e, IL23, STAT3}; level 1 if active inputs are exactly {IL21_e, IL27_e, IL10_e, IL6_e, IL23, IL21}; level 1 if active inputs are exactly {IL21_e, IL27_e, IL10_e, IL6_e, IL23, IL21, STAT3}; level 1 if active inputs are exactly {IL21_e, IL27_e, IL10_e, RORGT, IL6_e}; level 1 if active inputs are exactly {IL21_e, IL27_e, IL10_e, RORGT, IL6_e, STAT3}; level 1 if active inputs are exactly {IL21_e, IL27_e, IL10_e, RORGT, IL6_e, IL21}; level 1 if active inputs are exactly {IL21_e, IL27_e, IL10_e, RORGT, IL6_e, IL21, STAT3}; level 1 if active inputs are exactly {IL21_e, IL27_e, IL10_e, RORGT, IL6_e, IL23}; level 1 if active inputs are exactly {IL21_e, IL27_e, IL10_e, RORGT, IL6_e, IL23, STAT3}; level 1 if active inputs are exactly {IL21_e, IL27_e, IL10_e, RORGT, IL6_e, IL23, IL21}; level 1 if active inputs are exactly {IL21_e, IL27_e, IL10_e, RORGT, IL6_e, IL23, IL21, STAT3}; level 1 if active inputs are exactly {IL21_e, IL27_e, IL10, IL6_e}; level 1 if active inputs are exactly {IL21_e, IL27_e, IL10, IL6_e, STAT3}; level 1 if active inputs are exactly {IL21_e, IL27_e, IL10, IL6_e, IL21}; level 1 if active inputs are exactly {IL21_e, IL27_e, IL10, IL6_e, IL21, STAT3}; level 1 if active inputs are exactly {IL21_e, IL27_e, IL10, IL6_e, IL23}; level 1 if active inputs are exactly {IL21_e, IL27_e, IL10, IL6_e, IL23, STAT3}; level 1 if active inputs are exactly {IL21_e, IL27_e, IL10, IL6_e, IL23, IL21}; level 1 if active inputs are exactly {IL21_e, IL27_e, IL10, IL6_e, IL23, IL21, STAT3}; level 1 if active inputs are exactly {IL21_e, IL27_e, IL10, RORGT, IL6_e}; level 1 if active inputs are exactly {IL21_e, IL27_e, IL10, RORGT, IL6_e, STAT3}; level 1 if active inputs are exactly {IL21_e, IL27_e, IL10, RORGT, IL6_e, IL21}; level 1 if active inputs are exactly {IL21_e, IL27_e, IL10, RORGT, IL6_e, IL21, STAT3}; level 1 if active inputs are exactly {IL21_e, IL27_e, IL10, RORGT, IL6_e, IL23}; level 1 if active inputs are exactly {IL21_e, IL27_e, IL10, RORGT, IL6_e, IL23, STAT3}; level 1 if active inputs are exactly {IL21_e, IL27_e, IL10, RORGT, IL6_e, IL23, IL21}; level 1 if active inputs are exactly {IL21_e, IL27_e, IL10, RORGT, IL6_e, IL23, IL21, STAT3}; level 1 if active inputs are exactly {IL21_e, IL27_e, IL10, IL10_e, IL6_e}; level 1 if active inputs are exactly {IL21_e, IL27_e, IL10, IL10_e, IL6_e, STAT3}; level 1 if active inputs are exactly {IL21_e, IL27_e, IL10, IL10_e, IL6_e, IL21}; level 1 if active inputs are exactly {IL21_e, IL27_e, IL10, IL10_e, IL6_e, IL21, STAT3}; level 1 if active inputs are exactly {IL21_e, IL27_e, IL10, IL10_e, IL6_e, IL23}; level 1 if active inputs are exactly {IL21_e, IL27_e, IL10, IL10_e, IL6_e, IL23, STAT3}; level 1 if active inputs are exactly {IL21_e, IL27_e, IL10, IL10_e, IL6_e, IL23, IL21}; level 1 if active inputs are exactly {IL21_e, IL27_e, IL10, IL10_e, IL6_e, IL23, IL21, STAT3}; level 1 if active inputs are exactly {IL21_e, IL27_e, IL10, IL10_e, RORGT, IL6_e}; level 1 if active inputs are exactly {IL21_e, IL27_e, IL10, IL10_e, RORGT, IL6_e, STAT3}; level 1 if active inputs are exactly {IL21_e, IL27_e, IL10, IL10_e, RORGT, IL6_e, IL21}; level 1 if active inputs are exactly {IL21_e, IL27_e, IL10, IL10_e, RORGT, IL6_e, IL21, STAT3}; level 1 if active inputs are exactly {IL21_e, IL27_e, IL10, IL10_e, RORGT, IL6_e, IL23}; level 1 if active inputs are exactly {IL21_e, IL27_e, IL10, IL10_e, RORGT, IL6_e, IL23, STAT3}; level 1 if active inputs are exactly {IL21_e, IL27_e, IL10, IL10_e, RORGT, IL6_e, IL23, IL21}; level 1 if active inputs are exactly {IL21_e, IL27_e, IL10, IL10_e, RORGT, IL6_e, IL23, IL21, STAT3}; level 1 if active inputs are exactly {IL23_e, IL6_e}; level 1 if active inputs are exactly {IL23_e, IL6_e, STAT3}; level 1 if active inputs are exactly {IL23_e, IL6_e, IL21}; level 1 if active inputs are exactly {IL23_e, IL6_e, IL21, STAT3}; level 1 if active inputs are exactly {IL23_e, IL6_e, IL23}; level 1 if active inputs are exactly {IL23_e, IL6_e, IL23, STAT3}; level 1 if active inputs are exactly {IL23_e, IL6_e, IL23, IL21}; level 1 if active inputs are exactly {IL23_e, IL6_e, IL23, IL21, STAT3}; level 1 if active inputs are exactly {IL23_e, RORGT, IL6_e}; level 1 if active inputs are exactly {IL23_e, RORGT, IL6_e, STAT3}; level 1 if active inputs are exactly {IL23_e, RORGT, IL6_e, IL21}; level 1 if active inputs are exactly {IL23_e, RORGT, IL6_e, IL21, STAT3}; level 1 if active inputs are exactly {IL23_e, RORGT, IL6_e, IL23}; level 1 if active inputs are exactly {IL23_e, RORGT, IL6_e, IL23, STAT3}; level 1 if active inputs are exactly {IL23_e, RORGT, IL6_e, IL23, IL21}; level 1 if active inputs are exactly {IL23_e, RORGT, IL6_e, IL23, IL21, STAT3}; level 1 if active inputs are exactly {IL23_e, IL10_e, IL6_e}; level 1 if active inputs are exactly {IL23_e, IL10_e, IL6_e, STAT3}; level 1 if active inputs are exactly {IL23_e, IL10_e, IL6_e, IL21}; level 1 if active inputs are exactly {IL23_e, IL10_e, IL6_e, IL21, STAT3}; level 1 if active inputs are exactly {IL23_e, IL10_e, IL6_e, IL23}; level 1 if active inputs are exactly {IL23_e, IL10_e, IL6_e, IL23, STAT3}; level 1 if active inputs are exactly {IL23_e, IL10_e, IL6_e, IL23, IL21}; level 1 if active inputs are exactly {IL23_e, IL10_e, IL6_e, IL23, IL21, STAT3}; level 1 if active inputs are exactly {IL23_e, IL10_e, RORGT, IL6_e}; level 1 if active inputs are exactly {IL23_e, IL10_e, RORGT, IL6_e, STAT3}; level 1 if active inputs are exactly {IL23_e, IL10_e, RORGT, IL6_e, IL21}; level 1 if active inputs are exactly {IL23_e, IL10_e, RORGT, IL6_e, IL21, STAT3}; level 1 if active inputs are exactly {IL23_e, IL10_e, RORGT, IL6_e, IL23}; level 1 if active inputs are exactly {IL23_e, IL10_e, RORGT, IL6_e, IL23, STAT3}; level 1 if active inputs are exactly {IL23_e, IL10_e, RORGT, IL6_e, IL23, IL21}; level 1 if active inputs are exactly {IL23_e, IL10_e, RORGT, IL6_e, IL23, IL21, STAT3}; level 1 if active inputs are exactly {IL23_e, IL10, IL6_e}; level 1 if active inputs are exactly {IL23_e, IL10, IL6_e, STAT3}; level 1 if active inputs are exactly {IL23_e, IL10, IL6_e, IL21}; level 1 if active inputs are exactly {IL23_e, IL10, IL6_e, IL21, STAT3}; level 1 if active inputs are exactly {IL23_e, IL10, IL6_e, IL23}; level 1 if active inputs are exactly {IL23_e, IL10, IL6_e, IL23, STAT3}; level 1 if active inputs are exactly {IL23_e, IL10, IL6_e, IL23, IL21}; level 1 if active inputs are exactly {IL23_e, IL10, IL6_e, IL23, IL21, STAT3}; level 1 if active inputs are exactly {IL23_e, IL10, RORGT, IL6_e}; level 1 if active inputs are exactly {IL23_e, IL10, RORGT, IL6_e, STAT3}; level 1 if active inputs are exactly {IL23_e, IL10, RORGT, IL6_e, IL21}; level 1 if active inputs are exactly {IL23_e, IL10, RORGT, IL6_e, IL21, STAT3}; level 1 if active inputs are exactly {IL23_e, IL10, RORGT, IL6_e, IL23}; level 1 if active inputs are exactly {IL23_e, IL10, RORGT, IL6_e, IL23, STAT3}; level 1 if active inputs are exactly {IL23_e, IL10, RORGT, IL6_e, IL23, IL21}; level 1 if active inputs are exactly {IL23_e, IL10, RORGT, IL6_e, IL23, IL21, STAT3}; level 1 if active inputs are exactly {IL23_e, IL10, IL10_e, IL6_e}; level 1 if active inputs are exactly {IL23_e, IL10, IL10_e, IL6_e, STAT3}; level 1 if active inputs are exactly {IL23_e, IL10, IL10_e, IL6_e, IL21}; level 1 if active inputs are exactly {IL23_e, IL10, IL10_e, IL6_e, IL21, STAT3}; level 1 if active inputs are exactly {IL23_e, IL10, IL10_e, IL6_e, IL23}; level 1 if active inputs are exactly {IL23_e, IL10, IL10_e, IL6_e, IL23, STAT3}; level 1 if active inputs are exactly {IL23_e, IL10, IL10_e, IL6_e, IL23, IL21}; level 1 if active inputs are exactly {IL23_e, IL10, IL10_e, IL6_e, IL23, IL21, STAT3}; level 1 if active inputs are exactly {IL23_e, IL10, IL10_e, RORGT, IL6_e}; level 1 if active inputs are exactly {IL23_e, IL10, IL10_e, RORGT, IL6_e, STAT3}; level 1 if active inputs are exactly {IL23_e, IL10, IL10_e, RORGT, IL6_e, IL21}; level 1 if active inputs are exactly {IL23_e, IL10, IL10_e, RORGT, IL6_e, IL21, STAT3}; level 1 if active inputs are exactly {IL23_e, IL10, IL10_e, RORGT, IL6_e, IL23}; level 1 if active inputs are exactly {IL23_e, IL10, IL10_e, RORGT, IL6_e, IL23, STAT3}; level 1 if active inputs are exactly {IL23_e, IL10, IL10_e, RORGT, IL6_e, IL23, IL21}; level 1 if active inputs are exactly {IL23_e, IL10, IL10_e, RORGT, IL6_e, IL23, IL21, STAT3}; level 1 if active inputs are exactly {IL23_e, IL27_e, IL6_e}; level 1 if active inputs are exactly {IL23_e, IL27_e, IL6_e, STAT3}; level 1 if active inputs are exactly {IL23_e, IL27_e, IL6_e, IL21}; level 1 if active inputs are exactly {IL23_e, IL27_e, IL6_e, IL21, STAT3}; level 1 if active inputs are exactly {IL23_e, IL27_e, IL6_e, IL23}; level 1 if active inputs are exactly {IL23_e, IL27_e, IL6_e, IL23, STAT3}; level 1 if active inputs are exactly {IL23_e, IL27_e, IL6_e, IL23, IL21}; level 1 if active inputs are exactly {IL23_e, IL27_e, IL6_e, IL23, IL21, STAT3}; level 1 if active inputs are exactly {IL23_e, IL

This is Reduced_Th_Differentiation (GINsim logical model, repository PlantSimLab/ADAM).



Model Generated by GINsim on February 22, 2010 8:25:36 AM CET, by removing the following nodes: IL12R, IL6R, GP130, IFNgR, IL2RG, IL12RB2, IFNGR1, NFkB, RUNX3, CD28, TCR, IL4RA, IL15R, IL21R, IL23R, smad3, IRF1, IL10RA, IL2RB, TGFbR, IL4R, IL15RA, IkB, IL10R, IL27R, IL27RA, IFNGR2, IL10RB, IL12RB1, IL6RA, IFNbR. (part 3 of 4)